A drug

[Properties]
Source: Serratia sp. E-15

[Efficacy]
Antiasthmatic, Anti-inflammatory (enzyme), Expectorant

Name of this drug: Serrapeptase (JAN)
KEGG drug D03356
Also called: Irzaim (TN)

[Classification]
Risk category of Japanese OTC drugs > Third-class OTC drugs > Inorganic and organic chemicals > Serrapeptase

[Comment]
proteinase

[Cross-references]
CAS: 95077-02-4
PubChem: 17397505
